CHANG_AZA-DC_UP
Arabidopsis thaliana, PlantGSEA

Aza-dC upregulated (TableS1 PubmedID:15516340)

Blocking histone deacetylation with trichostatin A (TSA) or blocking cytosine methylation using 5-aza-2กไ-deoxycytosine (aza-dC) can derepress silenced genes in multicellular eukaryotes, including animals and plants. We questioned whether DNA methylation and histone deacetylation overlap in the regulation of endogenous plant genes by monitoring changes in expression of กซ7800 Arabidopsis thaliana genes following treatment with azadC, TSA, or both chemicals together. RNA levels for กซ4% of the genes were reproducibly changed 3-fold or more by at least one treatment. Distinct subsets of genes are up-regulated or down-regulated in response to aza-dC, TSA, or simultaneous treatment with both chemicals, with little overlap among subsets. Surprisingly, the microarray Data indicate that TSA and aza-dC are often antagonistic rather than synergistic in their effects. Analysis of green fluorescent protein transgenic plants confirmed this finding, showing that TSA can block the up-regulation of silenced green fluorescent protein transgenes in response to aza-dC or a ddm1 (decrease in DNA methylation 1) mutation. Our results indicate that global inhibition of DNA methylation or histone deacetylation has complex, nonredundant effects for the majority of responsive genes and suggest that activation of some genes requires one or more TSA-sensitive deacetylation events in addition to cytosine demethylation.

Authors: Liming Lai and Xijin Ge
Collection: Literature

Genes (71):
ALDH2B7, AO1, AT1G03220, AT1G04290, AT1G25275, AT1G26410, AT1G54010, AT1G60730, AT1G67750, AT2G29290, AT3G14060, AT3G18250, AT3G19660, AT3G26440, AT3G54500, AT4G01870, AT4G09750, AT4G18930, AT4G22470, AT5G12930, AT5G17380, AT5G17650, AT5G19440, AT5G44380, AT5G48540,
AT5G61820, AZI1, BGLU45, CCOAMT, CRA1, CRU3, CSY1, CYP76C2, CYP81D8, DCI1, ESM1, FAH1, GDH2, GLP5, GLP9, GPX2, GR1, GSTU1, GSTZ1, GulLO2, LCR67, MAPR3, MSS1, NIT3, ORG1,
PAC, PGIP1, PLA2A, PMT5, PUP10, Rap2.6L, SAG29, SBT3.5, SOT12, SS2, Tic20-IV, TPX2, TSA1, TSBtype2, TSO2, UGT74E2, UGT74F2, WRKY29, WRKY6, YLS5, ZIF1
